A KEGG ortholog group

Diseases:
  Tropical calcific pancreatitis (H00932)
  Hereditary pancreatitis (H00933)

Functional classification:
  KEGG Orthology (KO) > Brite Hierarchies > Protein families: metabolism > Peptidases and inhibitors
  Peptidases and inhibitors > Peptidase inhibitors > Family I1: Kazal family

This ortholog is serine protease inhibitor Kazal-type 1.
KEGG ortholog K23417
Symbol: SPINK1

Genes in model organisms:
  Homo sapiens (human): SPINK1
  Mus musculus (house mouse): Spink1
  Rattus norvegicus (rat): Spink1, Spink1l
  Danio rerio (zebrafish): si:ch211-195b11.3

Cross-references:
  GO: 0004867

References:
  Yamamoto T et al. Molecular cloning and nucleotide sequence of human pancreatic secretory trypsin inhibitor (PSTI) cDNA. Biochem Biophys Res Commun 132:605-12 (1985) PMID:3877508
